HDX (Homo sapiens): relations recorded in Comparative Toxicogenomics Database

HDX is affected by N(alpha)-methyl-L-tryptophan [PMID 31054353]; aflatoxin B1 [PMID 27153756]; amiodarone [PMID 19774075]; aristolochic acid A [PMID 33212167]; benzo[a]pyrene [PMID 27901495, 32234424]; cisplatin [PMID 27392435]; cyclosporin A [PMID 20106945]; doxorubicin [PMID 29803840]; entinostat [PMID 27188386]; iron dichloride [PMID 35984750]; paracetamol [PMID 29067470]; sodium arsenite [PMID 34032870, 36209798]; sunitinib [PMID 31533062]; thimerosal [PMID 27188386]; valproic acid [PMID 23179753, 25979313, 27188386, 28001369, 29154799, 37505509].